Inositol
Danio rerio, Comparative Toxicogenomics Database, MeSH D007294

Effects on cell and tissue processes:
- [bisphenol A affects lipid metabolic process] which affects the abundance of Inositol, in Tissues (PMID 36152365)
- [bisphenol AF affects lipid metabolic process] which affects the abundance of Inositol, in Tissues (PMID 36152365)
- [bisphenol B affects lipid metabolic process] which affects the abundance of Inositol, in Tissues (PMID 36152365)
- [bisphenol F affects lipid metabolic process] which affects the abundance of Inositol, in Tissues (PMID 36152365)
